# CAP-cbl-flotilin complex

Organism: Homo sapiens
Source: CORUM
Cell line: HEK293T complex
Purification: affinity chromatography technology
Reference: PMID 11001060

Subunits (3):
- CBL (Cbl proto-oncogene): E3 ubiquitin-protein ligase CBL
- FLOT1 (flotillin 1): Flotillin-1
- SORBS1 (sorbin and SH3 domain containing 1): Sorbin and SH3 domain-containing protein 1

Functions: regulation of D-glucose import
